MNXR201635: reaction in the MetaNetX namespace

Reaction: 2 Na(+) (MNXM27) [side 1] + creatine (MNXM728947) [side 1] + chloride (MNXM735978) [side 1] = 2 Na(+) (MNXM27) [side 2] + creatine (MNXM728947) [side 2] + chloride (MNXM735978) [side 2]
Mass and charge balanced. Transport between compartments.
Compounds:
- Na(+) (MNXM27; chebi:29101), Na, charge 1, SMILES [Na+]
- creatine (MNXM728947; chebi:57947), C4H9N3O2, charge 0, SMILES CN(CC(=O)[O-])C(N)=[NH2+]
- chloride (MNXM735978; chebi:17996), Cl, charge -1, SMILES [Cl-]

The same reaction in each source database:
- Rhea 71831: creatine(out) + chloride(out) + 2 Na(+)(out) = creatine(in) + chloride(in) + 2 Na(+)(in)
